# Lessel-Kreienkamp syndrome
KEGG disease H02651
Category: Congenital malformation

Lessel-Kreienkamp syndrome (LESKRES) is a neurodevelopmental disorder caused by germline mutations in AGO2 that encodes a member of the Argonaute family of proteins. AGO2 and associated miRNAs form the RNA-induced silencing complex (RISC), which targets mRNAs for translational silencing and degradation as part of the RNA interference pathway.

[Genes]
  AGO2 (argonaute RISC catalytic component 2)

[Classification]
  Human diseases in ICD-11 classification > 20 Developmental anomalies > LD90  Conditions with disorders of intellectual development as a relevant clinical feature

[Cross-references]
  ICD-11: LD90.Y
  OMIM: 619149

[References]
  Lessel D et al. Germline AGO2 mutations impair RNA interference and human neurological development. Nat Commun 11:5797 (2020) doi:10.1038/s41467-020-19572-5
